Pathway: tetrahydrofolate biosynthesis
Organism: Pisum sativum (Garden pea) (Lathyrus oleraceus)

Class: Cofactor biosynthesis

Sub-pathway: 2-amino-4-hydroxy-6-hydroxymethyl-7,8-dihydropteridine diphosphate from 7,8-dihydroneopterin triphosphate
Step 4 of 4: Folate synthesis bifunctional protein, mitochondrial, gene MitHPPK/DHPS, UniProt O04862, EC 2.7.6.3, 2.5.1.15
  6-hydroxymethyl-7,8-dihydropterin + ATP = (7,8-dihydropterin-6-yl)methyl diphosphate + AMP + H(+) [RHEA:11412] PMID:9118956
  (7,8-dihydropterin-6-yl)methyl diphosphate + 4-aminobenzoate = 7,8-dihydropteroate + diphosphate [RHEA:19949] PMID:9118956
  Cofactors: Mg(2+)
  Location: Mitochondrion
  Function: Catalyzes the first two consecutive steps of tetrahydrofolate biosynthesis.
  Evidence for the pathway: curator inference

Sub-pathway: 7,8-dihydrofolate from 2-amino-4-hydroxy-6-hydroxymethyl-7,8-dihydropteridine diphosphate and 4-aminobenzoate
Step 1 of 2: Folate synthesis bifunctional protein, mitochondrial, gene MitHPPK/DHPS, UniProt O04862, EC 2.7.6.3, 2.5.1.15
  6-hydroxymethyl-7,8-dihydropterin + ATP = (7,8-dihydropterin-6-yl)methyl diphosphate + AMP + H(+) [RHEA:11412] PMID:9118956
  (7,8-dihydropterin-6-yl)methyl diphosphate + 4-aminobenzoate = 7,8-dihydropteroate + diphosphate [RHEA:19949] PMID:9118956
  Cofactors: Mg(2+)
  Location: Mitochondrion
  Function: Catalyzes the first two consecutive steps of tetrahydrofolate biosynthesis.
  Evidence for the pathway: curator inference
